Pathway figure: Ceramide metabolism in desipramine-pretreated mice undergoing septic cardiomyopathy
Paper: Adjustment of Dysregulated Ceramide Metabolism in a Murine Model of Sepsis-Induced Cardiac Dysfunction. Ha-Yeun Chung, et al. Int J Mol Sci. 2017 Apr;18(4):839. PMC5412423, F6
Candidate Homo sapiens genes, from OCR of the figure and alias matching: SMPD1, SMPD2, SMPD3, SMS, PPP2CA, DEGS1, CERS2, CERS4, CERS5, ASAH1, ASAH2, SGPP1, SPHK1, SPHK2
Candidate Mus musculus genes, from OCR of the figure and alias matching: Smpd1, Smpd2, Smpd3, Sms, Ppp2ca, Degs1, Cers2, Cers4, Cers5, Asah1, Asah2, Sgpp1, Sphk1, Sphk2

Caption: Ceramide metabolism in desipramine-pretreated mice undergoing septic cardiomyopathy. Data of transcripts related to biosynthesis and metabolism of ceramide were extracted from micro array experiments for schematic depiction of gene expression changes comparing mice with polymicrobial sepsis with subsequent cardiac dysfunction. Desipramine pretreatment not only resulted in inhibition of rapid and transient ceramide generation by acid sphingomyelinase Smpd1, but also in blockade of metabolism by ceramidases (Asah1, Asah2, Asah3l), which were all moderately down-regulated. The increase of ceramide levels could also be controlled by an up-regulation of transcripts related to de novo synthesis of ceramide: three ceramide synthases (Cers2, Cers4, Cers5) were found to be up-regulated. Interestingly, the desaturase Degs1 catalyzing the last step in the ceramide biosynthetic pathway and a catalytic subunit of the rate limiting enzyme serine-palmitoyl transferase (Sptlc) were also significantly up-regulated. Development of ceramide overload might also be affected by strong and significant down-regulation of sphingomyelin synthase (Sms). Transcripts encoding enzymes for the metabolism of sphingosine (sphingosine kinases Sphk1/2 as well as sphingosine-1-phosphate phosphatase, Sgpp1) were unaffected. There was also no change in transcript levels of enzymes regulating (de-)phosphorylation of ceramide (Ppp2ca, Lpin). Change of expression level is represented by a color code (blue down-regulation, red up-regulation), significant changes are indicated by an arrow (Abbreviations: C1P: ceramide-1-phosphate).
